FXYD6 (FXYD domain containing ion transport regulator 6)
Signalling relations curated in SPIKE. Organism: Homo sapiens.

Interacts with: SLC35E1 (IP) [PMID 16169070]; GDF9 (IP) [PMID 16169070]; TRIM27 (IP) [PMID 16169070, 16713569]; CCDC90B (Y2H) [PMID 16169070]; BCAR1 (IP) [PMID 16169070]; GPR108 (IP) [PMID 16169070]; TP53 (IP) [PMID 16169070, 16713569]; TLE1 (IP) [PMID 16169070]; UNC119 (IP) [PMID 16169070]; HAUS2 (Y2H) [PMID 16169070, 17145710]